O,O-dimethyl phosphorothionate
Oryctolagus cuniculus, Comparative Toxicogenomics Database, MeSH C040340

O,O-dimethyl phosphorothionate results in decreased activity of protein:
- ACTA1 (PMID 37270087)

Effects on cell and tissue processes:
- O,O-dimethyl phosphorothionate results in increased negative regulation of actin filament polymerization, in Muscle, Skeletal (PMID 37270087)
